Reaction: 4-Hydroxy-3-methylbenzaldehyde + 4 Reduced azurin = 2,4-xylenol + 4 Oxidized azurin + H2O
Not balanced or not checked.

The same reaction in each source database:
- KEGG: 2,4-Dimethylphenol + 4 Oxidized azurin + H2O <=> 4-Hydroxy-3-methylbenzaldehyde + 4 Reduced azurin + 4 H+

Names: 2,4-dimethylphenol:oxidized azurin oxidoreductase (methyl-hydroxylating); 4-methylphenol dehydrogenase (hydroxylating)
EC numbers: 1.17.9.1 (4-methylphenol dehydrogenase (hydroxylating))
Source identifiers: KEGG R11194
MetaNetX MNXR114492
